Pathway: pentose phosphate pathway
Organism: Hyphomonas neptunium (strain ATCC 15444)

Class: Carbohydrate degradation

Sub-pathway: D-glyceraldehyde 3-phosphate and beta-D-fructose 6-phosphate from D-ribose 5-phosphate and D-xylulose 5-phosphate (non-oxidative stage)
Step 2 of 3: Transaldolase, gene tal (HNE_3235), UniProt Q0BX85, EC 2.2.1.2
  D-sedoheptulose 7-phosphate + D-glyceraldehyde 3-phosphate = D-erythrose 4-phosphate + beta-D-fructose 6-phosphate [RHEA:17053]
  Location: Cytoplasm
  Evidence for the pathway: by sequence model
